Organism: Clostridium sp. OhILAs
Source: RegPrecise 3
Regulator type: RNA regulatory element
Size: 1 genes in 1 operons
Method: comparative genomics reconstruction; positions are relative to the first gene's start codon

Regulated operons:
Operon tyrS
  Element: GCTAAAAACTTTGAA... at -249 (score 114)
  tyrS (Clos_0921): Tyrosyl-tRNA synthetase (EC 6.1.1.1) ## cluster 1

Regulon: T-box(Tyr) regulon
Biological process: Amino acid metabolism
Effector: Tyr-tRNA
Regulator family: RF00230
Regulog: T-box(Tyr) - Clostridiaceae
